Altered, Transcription of genes by the androgen receptor leads to Granulosa cell proliferation of gonadotropin-independent follicles, Reduced
Key event relationship 2273, AOP-Wiki
Upstream event: Altered, Transcription of genes by the androgen receptor
Downstream event: Granulosa cell proliferation of gonadotropin-independent follicles, Reduced

Taxa (evidence): human (low), mouse (high), rat (high), Pig (high), cow (moderate), Monkey (moderate)
Life stages: During development and at adulthood (high)
Sex: Female (high)

Part of:
- Androgen receptor (AR) antagonism leading to decreased fertility in females (AOP 345)

Description:
Decreased transcription of genes that are downstream of AR activation leads to reduced granulosa cell proliferation of the early-stage gonadotropin-independent ovarian follicles. Therefore, the follicle growth to the antral stage is decreased.

Evidence collection:
This KER was considered non-canonical knowledge, therefore, a systematic literature search approach was followed. Two search strings were used in Ovid Medline, one focused on chemical stressors known as androgen receptor antagonists:
androgen receptor antagonists[MeSHTerms] OR flutamide OR hydroxyflutamide OR OHF OR bicalutamide OR casodex OR enzalutamide OR cyproterone OR cyproterone acetate OR ketoconazole OR vinclozolin OR linuron OR fenitrothion OR atrazine OR benomyl OR prochloraz OR procymidone OR methoxychlor) AND (granulosa OR ovarian follicle[MeSHTerms] OR female infertility[MeSHTerms] OR folliculogenesis OR follicle maturation)
And a more sensitive search:
Androgen Antagonists[MeSHTerms] OR Androgen Receptors[MeSHTerms] OR (androgen antagonist* OR anti-androgen* OR antiandrogen*) OR (androgen receptor* OR ar-antagonist*)AND Ovarian Follicle[MeSHTerms] OR (follicle* OR folliculo* OR granulosa*)
Abstract screening was performed based on the following inclusion criteria: (i) The test system had to be exposed to AR antagonists. (Iii) Endpoints assessed included granulosa proliferation or follicle growth. Papers identified during the scoping search were excluded, and the remaining studies were selected for full-text assessment. Two researchers independently reviewed the search results, with discrepancies resolved through discussion.

Biological plausibility:
AR is a ligand-activated nuclear transcription factor expressed in the ovaries across mammalian species, including humans(Gervásio et al., 2014). During the gonadotropin independent follicular stage, AR activation is hypothesized to promote follicle growth, whereas in later stages it has been shown to inhibit growth and induce apoptosis(Franks and Hardy, 2018; Harlow et al., 1988). In humans, both mRNA and protein of AR are present in the oocyte, stroma cells, theca cells, but most prominently in granulosa cells of small antral follicles(Gervásio et al., 2014; Jeppesen et al., 2012).
In the mouse ovary, AR mRNA and protein are present in the oocyte, theca, and granulosa cells(Gill et al., 2004; Hirai et al., 1994; Szoltys and Slomczynska, 2000; Tetsuka and Hillier, 1996; Tetsuka et al., 1995). In the cow and sheep ovary, AR mRNA is present in granulosa and theca cells, and most prominently in granulosa of antral and early antral follicles(Hampton et al., 2004; Juengel et al., 2006). In the pig ovary, AR mRNA is mainly expressed in the granulosa cells until the antral stage(Cárdenas and Pope, 2002; Slomczynska et al., 2001). In the monkey ovary, AR mRNA and protein are present in theca, but mainly granulosa cells of antral and early antral follicles(Hillier et al., 1997; Weil et al., 1998).
In human follicles, the expression of the AR transcript is observed after the primordial stage and is most pronounced during the small antral stage(Rice et al., 2007). Throughout early folliculogenesis, AR expression controls transcription of genes involved in promoting growth and differentiation of granulosa cells and formation of antrum(Gervásio et al., 2014). Genes under the control of AR that are involved in these processes include Kit ligand (KITL), Bone morphogenetic protein 15 (BMP15), and Hepatocyte growth factor (HGF)(Astapova et al., 2019; Prizant et al., 2014).
In the monkey ovary, high levels of AR mRNA correlates with high levels of granulosa cell proliferation(Vendola et al., 1998; Weil et al., 1998) Increased AR activation is associated with increased follicle growth and increased granulosa cell proliferation in small antral rat follicles, supporting the important role for AR during this developmental stage(Lim et al., 2017a).
AR may mediate early follicle growth through FSHR, supported by studies correlating mRNA levels of AR and FSHR in granulosa cells of small antral follicles(Nielsen et al., 2011,,Weil et al., 1999). In mice, FSH-mediated in vitro follicle growth is increased by androgens, suggesting that androgens through AR may act synergistically with FSHR, which in turn increases follicle growth to antral follicles(Sen et al., 2014).
It is also hypothesized that FSHR activation through AR leads to increased AMH expression in granulosa cells of primary to small antral follicles(Lin et al., 2021). In turn, elevated levels of AMH lead to inhibition of FSH-induced aromatase activity, resulting in higher androgen levels that inhibit further follicular growth.
AR activation has been associated with Insulin-like Growth Factor 1 (IGF1) and Insulin-like Growth Factor 1 Receptor (IGFR1) and other key factors of the IGF signaling pathway, which is essential for granulosa growth and differentiation(Baumgarten et al., 2014),(Vendola et al., 1999). In human granulosa cells of primordial and primary follicles, AR and IGF-related factors are highly enriched at the transcriptional level(Steffensen et al., 2018).
AR activation affects the level of connexins, proteins that form gap junctions between granulosa cells and the oocyte and hence regulate intracellular communication; a prerequisite for folliculogenesis(Kamal et al., 2020).
In humans, the importance of AR in follicular growth becomes evident with the beneficial effects of androgens in assisted reproductive technology outcomes(Bosdou et al., 2012; Casson et al., 2000; Fábregues et al., 2009; Kim et al., 2011, 2014; Nagels et al., 2015; Noventa et al., 2019; Petya Andreeva, Ivelina Oprova, Luboslava Valkova, Petya Chaveeva, Ivanka Dimova, 2020). Although the mechanism remains elusive, it has been suggested that androgen priming of women seeking fertility treatment promotes follicle growth resulting in an increase in the FSH-sensitive follicle pool(Hu et al., 2017). Gene expression studies in human small antral follicles reveal significant association of AR and FSHR levels, suggesting that the increase in follicle growth could be mediated through regulating AR transcription in granulosa cells(Hu et al., 2017; Nielsen et al., 2011). Epidemiological studies have shown that upon androgen pretreatment, increase in the number of antral follicles and mean follicular diameter were observed(Balasch et al., 2006; Kim et al., 2011). This increase supports the hypothesis that androgen receptor signaling is important for early follicle growth. Studies observing no effects upon androgen pre-treatment claim that dose and duration of the selected androgen might lead to contradicting results(Yeung et al., 2014).
Hypoandrogenism provides further evidence for an important role for androgen actions in human follicle development. Lower levels of DHEA or testosterone have been associated with women that have diminished ovarian reserve or premature ovarian aging(Gleicher et al., 2013). In the case of untreated primary adrenal insufficiency, the androgen deficient patient exhibit significantly reduced fertility(Erichsen et al., 2010).
Conclusions on the androgen significance can also be drawn from clinical evidence where women are exposed to an androgen excess. Hyperandrogenism in the case of congenital adrenal hyperplasia and exogenous androgen treatments in trans males lead to polycystic ovaries(Walters and Handelsman, 2018). This indicated that the androgens stimulate early follicle growth and inhibit further maturation(Walters and Handelsman, 2018). In polycystic ovarian syndrome, a syndrome characterized by accumulation of small antral follicles in the ovarian cortex, a plausible cause for this morphology is hyperandrogenaemia(Balen et al., 2003; Lebbe and Woodruff, 2013).

Empirical evidence:
Androgen Receptor Knock Out (ARKO) mouse model
Granulosa-specific ARKO model | Relevant observations | Reference
GCARKOEx2 | Premature ovarian failure, subfertility, longer estrous cycles, slower in vitro follicle growth compared to wild type | (Sen & Hammes, 2010)
GCARKOEx3 | Subfertility, longer estrous cycles, decreased number of preantral and antral follicles compared to wild type, trend of lower ovarian expression of kitl, ifgr1 and fshr compared to wild type (not statistically significant) | (Kirsty A. Walters et al., 2012)
In vitro/Ex vivo
Study type | Species | Compound | Effect Dose | Duration | Method | Result | Reference
Isolated secondary follicles in culture | Mouse | Hydroxyflutamide, Bicalutamide | 50μΜ | 8d, 12d | Follicle diameter measured | Reduced follicular growth | (Lenie & Smitz, 2009)
Isolated late secondary follicles in culture | Mouse | Bicalutamide | 10μΜ, 32μΜ | 6d | Follicle diameter measured | Reduced follicular growth (dose-depended) | (Murray, Gosden, Allison, & Spears, 1998)
Isolated secondary follicles in culture | Mouse | Hydroxyflutamide | 1μΜ, 10μΜ | 4d | Follicle diameter measured | Reduced androgen-induced follicular growth | (Wang et al., 2001)
Isolated secondary follicles in culture | Mouse | Flutamide | 20μΜ | 2d, 3d | Follicle diameter and area measured | Reduced androgen –induced follicular growth | (Laird et al., 2017)
Isolated secondary follicles in culture | Mouse | Enzalutamide | 1μΜ | 2d, 4d, 6d | Follicle diameter measured and number of antral follicles counted | Reduced follicular growth and antrum formation | (Lebbe et al., 2017)
Fetal ovaries in culture | Mouse | Vinclozolin | 10μΜ, 50μΜ, 100μΜ, 200μΜ | 7d of 17d | Follicle diameter measured | Reduced follicular growth | (González-Sanz, Barreñada, Rial, Brieño-Enriquez, & del Mazo, 2020)
Isolated late secondary follicles in culture | Rat | Flutamide | 10μΜ | 2d, 4d | Follicle diameter measured and expressed as follicular volume | Reduced GDF9 and INSL3 induced follicular growth | (Xue, Kim, Liu, & Tsang, 2014)
Isolated late secondary follicles in culture | Rat | Flutamide | 10μΜ | 2d, 4d | Follicle diameter measured and expressed as follicular volume | Reduced NR4A1-induced follicular growth | (Xue, Liu, Murphy, & Tsang, 2012)
Isolated late secondary follicles in culture | Rat | Flutamide | 10μΜ | 4d | Follicle diameter measured and expressed as follicular volume | Reduced GDF9-induced follicle growth | (Orisaka, Jiang, Orisaka, Kotsuji, & Tsang, 2009)
Ovarian cortex pieces in culture | Cow | Flutamide | 0.1μΜ, 1μΜ, 10μΜ | 10d | Follicle counting and classification (histology) | Reduced number of secondary follicles compared to testosterone group (dose-dependent) | (Yang & Fortune, 2006)
Isolated granulosa cells from antral follicles | Pig | Hydroxyflutamide | 5μΜ | 1d | Incorporation of [3H]-thymidine | Reduced granulosa cell proliferation | (T. E. Hickey, Marrocco, Gilchrist, Norman, & Armstrong, 2004)
Isolated mural granulosa cells from small antral follicles | Pig | Hydroxyflutamide | 0.1μΜ, 1μΜ | 1h of 24h | Incorporation of [3H]-thymidine | Reduced granulosa cell proliferation | (T. E. Hickey et al., 2005)
Ovarian cortex pieces in culture | Pig | Cyproterone acetate | 0.001 μΜ, 0.0001 μΜ | 7d | Follicle counting and classification (histology) | Reduced primordial follicle activation | (Magamage, Zengyo, Moniruzzaman, & Miyano, 2011)
In vivo
Study type | Species | Compound | Dose | Duration | Method | Result | Reference
Fetal exposure | Pig | Flutamide | 50 mg/kg body weight/day | 7d | Follicle counting and classification (histology) | Reduced numbers of primary follicles and increased of primordial | (Knapczyk-Stwora, Grzesiak, Duda, Koziorowski, & Slomczynska, 2013)
Neonatal exposure | Pig | Flutamide | 50 mg/kg body weight/day | 10d | Immunohistochemistry (PCNA) | Reduced number of follicles with proliferating granulosa cells | (Knapczyk-Stwora et al., 2018)
Neonatal exposure | Pig | Flutamide | 50 mg/kg body weight/day | 10d | RNAseq of whole ovary | Altered expression of genes involved in cell proliferation | (Knapczyk-Stwora et al., 2019)
Adult exposure | Rat | Flutamide | One-time 100 pg | 48h after injection | Follicle counting and classification (histology) | Reduced number of all stages of follicles | (Kumari, Datta, Das, & Roy, 1978)
Quality assessment of the studies was performed and can be found at: QA of Empirical Evidence

Uncertainties and inconsistencies:
Genomic and non-genomic effects are not distinguished in the studies included in the KER analysis. Hence, it cannot be concluded that all observations are solely due to directly perturbed transcription. However, since AR transcribes genes necessary for early folliculogenesis (KITLG, BMP15, HGF), it is reasonable to assume that genomic mechanisms are involved.
Other uncertainties to consider: different anti-androgenic compounds have different effects on the AR (e.g. different IC50, Cmax); compounds that are anti-androgenic may also affect other mechanisms/modalities; downstream effects of perturbed AR transcriptional function might depend on the duration of exposure as well as the developmental stage of the follicles. In humans, effects can be inconclusive since a part of the population can have androgen-related conditions such as polycystic ovary syndrome (PCOS)(Gleicher et al., 2011).

Known modulating factors:
The E3 ubiquitin ligase protein Ring Finger Protein 6 (RNF6) regulates AR levels in granulosa cells through polyubiquitination and AR transcriptional activity for KITLG expression in small antral follicles(Lim et al., 2017b, 2017a).
Epidermal growth factor receptor (EGFR) may mediate the androgen-induced granulosa cell proliferation(Franks and Hardy, 2018).
Sixteen different mutations of the AR gene (Xq11.2-q12) that cause androgen insensitivity syndrome have been identified(Jiang et al., 2020).
The number of CAG repeats on the N-terminal domain of the AR has been associated with effects on fertility and ovarian reserve(Hickey et al., 2002; Lledo et al., 2014).

Response-response relationship:
The nature of the response-response relationship between decreased AR activation and reduced granulosa cell proliferation in the early stage of follicular development is not clear. Some of the aforementioned studies claim the effects were dose-dependent; however, the limited number of concentrations tested prevents a solid conclusion(Murray et al., 1998; Wang et al., 2001; Yang and Fortune, 2006). Therefore, at present, the quantitative understanding of this KER is rated ‘low’.

Time scale:
Studies included in establishing this KER exhibit observed changes in vitro at 24h in pig granulosa cells, and in vivo studies after 48h in rats(Hickey et al., 2004, 2005; Kumari et al., 1978). The conclusion that can presently be drawn is that the approximate timescale of the changes in KEdownstream relative to changes in KEupstream is less than 48h. However, the species differences between the time scales of folliculogenesis need to be taken into consideration in order for human extrapolations to be made.

Feedback loops:
Activated AR can transcriptionally regulate its own expression through a negative feedback loop(Gelmann, 2002). However, in granulosa cells of monkey ovaries, AR was shown to have the opposite effect, thus creating an autocrine positive feedback(Weil et al., 1998). More studies are needed to understand when AR regulation of its own expression is positive or negative.
During the early stages of folliculogenesis, mainly from the secondary to the small antral stage, activated AR can induce FSH activities in granulosa cells and promote granulosa cell differentiation and follicle maturation, even though follicles are still not gonadotropin-dependent(Gleicher et al., 2011). These activities include changes in androgen metabolism due to altered expression of steroidogenic enzymes. Therefore, it has been suggested that androgens can bind to the AR to establish a loop between activated AR and FSH action(Gleicher et al., 2011; Lenie and Smitz, 2009).
A positive feedback loop connecting activated AR and AMH through FSHR is also hypothesized. Activated AR could lead to increased expression of AMH through FSHR activation, resulting in inhibition of FSH-induced aromatase, ultimately increasing levels of androgens and AR activation(Dewailly et al., 2016). Typically, elevated levels of androgens, for instance in transgender males and PCOS patients, correlate with increased levels of AMH, however, contradictory results exist connecting elevated androgen or FSH levels to reduced AMH(Caanen et al., 2015; Li et al., 2011).
There is also evidence of an intra-follicular feedback loop that regulates steroidogenesis during the secondary follicle stage, causing downregulation of androgen synthesis upon exogenous androgen exposure and upregulation upon androgen receptor antagonism(Lebbe et al., 2017).
As mentioned, genes involved in early folliculogenesis like KITLG and HGF are under the control of AR. Those two genes have been shown to create a positive feedback loop in mice, by increasing the expression levels of each other(Guglielmo et al., 2011).

Taxonomic applicability:
This KER refers to females, as granulosa cells reside in the ovary. This KER might apply to all mammals as AR expression and activity are highly conserved (Davey & Grossmann, 2016). However, it is currently restricted to the mammalian species that a direct connection has been established between the adjacent KEs, which are human, mouse, rat, pig, cow and monkey. The life stage applicability is defined as ‘During development and in adulthood’ as primordial follicles are activated to grow at all ages, even prior to menarche(Peters et al., 1978).

References:
Astapova, O., Minor, B.M.N., and Hammes, S.R. (2019). Physiological and Pathological Androgen Actions in the Ovary. Endocrinology 160, 1166–1174. https://doi.org/10.1210/en.2019-00101.
Balasch, J., Fábregues, F., Peñarrubia, J., Carmona, F., Casamitjana, R., Creus, M., Manau, D., Casals, G., and Vanrell, J.A. (2006). Pretreatment with transdermal testosterone may improve ovarian response to gonadotrophins in poor-responder IVF patients with normal basal concentrations of FSH. Human Reproduction 21, 1884–1893. https://doi.org/10.1093/humrep/del052.
Balen, A.H., Laven, J.S.E., Tan, S.L., and Dewailly, D. (2003). Ultrasound assessment of the polycystic ovary: International consensus definitions. Human Reproduction Update 9, 505–514. https://doi.org/10.1093/humupd/dmg044.
Baumgarten, S.C., Convissar, S.M., Fierro, M.A., Winston, N.J., Scoccia, B., and Stocco, C. (2014). IGF1R signaling is necessary for FSH-induced activation of AKT and differentiation of human cumulus granulosa cells. Journal of Clinical Endocrinology and Metabolism 99, 2995–3004. https://doi.org/10.1210/jc.2014-1139.
Bosdou, J.K., Venetis, C.A., Kolibianakis, E.M., Toulis, K.A., Goulis, D.G., Zepiridis, L., and Tarlatzis, B.C. (2012). The use of androgens or androgen-modulating agents in poor responders undergoing in vitro fertilization: A systematic review and meta-analysis. Human Reproduction Update 18, 127–145. https://doi.org/10.1093/humupd/dmr051.
Caanen, M.R., Soleman, R.S., Kuijper, E.A.M., Kreukels, B.P.C., De Roo, C., Tilleman, K., De Sutter, P., Van Trotsenburg, M.A.A., Broekmans, F.J., and Lambalk, C.B. (2015). Antimüllerian hormone levels decrease in female-to-male transsexuals using testosterone as cross-sex therapy. Fertility and Sterility 103, 1340–1345. https://doi.org/10.1016/J.FERTNSTERT.2015.02.003.
Cárdenas, H., and Pope, W.F. (2002). Androgen receptor and follicle-stimulating hormone receptor in the pig ovary during the follicular phase of the estrous cycle*. Molecular Reproduction and Development 62, 92–98. https://doi.org/10.1002/mrd.10060.
Casson, P.R., Lindsay, M.S., Pisarska, M.D., Carson, S.A., and Buster, J.E. (2000). Dehydroepiandrosterone supplementation augments ovarian stimulation in poor responders: A case series. Human Reproduction 15, 2129–2132. https://doi.org/10.1093/humrep/15.10.2129.
Davey, R. A., & Grossmann, M. (2016). Androgen Receptor Structure, Function and Biology: From Bench to Bedside. The Clinical Biochemist Reviews, 37(1), 3. /labs/pmc/articles/PMC4810760/
Dewailly, D., Robin, G., Peigne, M., Decanter, C., Pigny, P., and Catteau-Jonard, S. (2016). Interactions between androgens, FSH, anti-Müllerian hormone and estradiol during folliculogenesis in the human normal and polycystic ovary. Human Reproduction Update 22, 709–724. https://doi.org/10.1093/HUMUPD/DMW027.
Erichsen, M.M., Husebye, E.S., Michelsen, T.M., Dahl, Alv.A., and Løvås, K. (2010). Sexuality and Fertility in Women with Addison’s Disease. The Journal of Clinical Endocrinology & Metabolism 95, 4354–4360. https://doi.org/10.1210/jc.2010-0445.
Fábregues, F., Peñarrubia, J., Creus, M., Manau, D., Casals, G., Carmona, F., and Balasch, J. (2009). Transdermal testosterone may improve ovarian response to gonadotrophins in low-responder IVF patients: A randomized, clinical trial. Human Reproduction 24, 349–359. https://doi.org/10.1093/humrep/den428.
Franks, S., and Hardy, K. (2018). Androgen action in the ovary. Frontiers in Endocrinology 9, 452. https://doi.org/10.3389/fendo.2018.00452.
Gelmann, E.P. (2002). Molecular biology of the androgen receptor. Journal of Clinical Oncology 20, 3001–3015. https://doi.org/10.1200/JCO.2002.10.018.
Gervásio, C.G., Bernuci, M.P., Silva-de-Sá, M.F., and Rosa-e-Silva, A.C.J. de S. (2014). The Role of Androgen Hormones in Early Follicular Development. ISRN Obstetrics and Gynecology 2014, 1–11. https://doi.org/10.1155/2014/818010.
Gill, A., Jamnongjit, M., and Hammes, S.R. (2004). Androgens promote maturation and signaling in mouse oocytes independent of transcription: a release of inhibition model for mammalian oocyte meiosis. Molecular Endocrinology 18, 97–104. .
Gleicher, N., Weghofer, A., and Barad, D.H. (2011). The role of androgens in follicle maturation and ovulation induction: friend or foe of infertility treatment? Reproductive Biology & Endocrinology 9, 116. https://doi.org/https://dx.doi.org/10.1186/1477-7827-9-116.
Gleicher, N., Kim, A., Weghofer, A., Kushnir, V.A., Shohat-Tal, A., Lazzaroni, E., Lee, H.J., and Barad, D.H. (2013). Hypoandrogenism in association with diminished functional ovarian reserve. Human Reproduction 28, 1084–1091. https://doi.org/https://dx.doi.org/10.1093/humrep/det033.
González-Sanz, S., Barreñada, O., Rial, E., Brieño-Enriquez, M.A., and del Mazo, J. (2020). The antiandrogenic vinclozolin induces differentiation delay of germ cells and changes in energy metabolism in 3D cultures of fetal ovaries. Scientific Reports 10, 1–13. https://doi.org/10.1038/s41598-020-75116-3.
Guglielmo, M.C., Ricci, G., Catizone, A., Barberi, M., Galdieri, M., Stefanini, M., and Canipari, R. (2011). The effect of hepatocyte growth factor on the initial stages of mouse follicle development. Journal of Cellular Physiology 226, 520–529. https://doi.org/10.1002/jcp.22361.
Hampton, J.H., Manikkam, M., Lubahn, D.B., Smith, M.F., and Garverick, H.A. (2004). Androgen receptor mRNA expression in the bovine ovary. Domestic Animal Endocrinology 27, 81–88. .
Harlow, C.R., Shaw, H.J., Hillier, S.G., and Hodges, J.K. (1988). Factors Influencing Follicle-Stimulating Hormone-Responsive Steroidogenesis in Marmoset Granulosa Cells: Effects of Androgens and the Stage of Follicular Maturity. Endocrinology 122, 2780–2787. https://doi.org/10.1210/ENDO-122-6-2780.
Hickey, T., Chandy, A., and Norman, R.J. (2002). The androgen receptor CAG repeat polymorphism and X-chromosome inactivation in Australian Caucasian women with infertility related to polycystic ovary syndrome. Journal of Clinical Endocrinology and Metabolism 87, 161–165. https://doi.org/10.1210/jcem.87.1.8137.
Hickey, T.E., Marrocco, D.L., Gilchrist, R.B., Norman, R.J., and Armstrong, D.T. (2004). Interactions between androgen and growth factors in granulosa cell subtypes of porcine antral follicles. Biology of Reproduction 71, 45–52. .
Hickey, T.E., Marrocco, D.L., Amato, F., Ritter, L.J., Norman, R.J., Gilchrist, R.B., and Armstrong, D.T. (2005). Androgens augment the mitogenic effects of oocyte-secreted factors and growth differentiation factor 9 on porcine granulosa cells. Biology of Reproduction 73, 825–832. .
Hillier, S.G., Tetsuka, M., and Fraser, H.M. (1997). Location and developmental regulation of androgen receptor in primate ovary. Human Reproduction 12, 107–111. .
Hirai, M., Hirata, S., Osada, T., Hagihara, K., and Kato, J. (1994). Androgen receptor mRNA in the rat ovary and uterus. Journal of Steroid Biochemistry & Molecular Biology 49, 1–7. .
Hu, Q., Hong, L., Nie, M., Wang, Q., Fang, Y., Dai, Y., Zhai, Y., Wang, S., Yin, C., and Yang, X. (2017). The effect of dehydroepiandrosterone supplementation on ovarian response is associated with androgen receptor in diminished ovarian reserve women. Journal of Ovarian Research 10, 32. https://doi.org/https://dx.doi.org/10.1186/s13048-017-0326-3.
Jeppesen, J. V, Kristensen, S.G., Nielsen, M.E., Humaidan, P., Dal Canto, M., Fadini, R., Schmidt, K.T., Ernst, E., and Yding Andersen, C. (2012). LH-receptor gene expression in human granulosa and cumulus cells from antral and preovulatory follicles. Journal of Clinical Endocrinology & Metabolism 97, E1524-31. https://doi.org/https://dx.doi.org/10.1210/jc.2012-1427.
Jiang, X., Teng, Y., Chen, X., Liang, N., Li, Z., Liang, D., and Wu, L. (2020). Six novel Mutation analysis of the androgen receptor gene in 17 Chinese patients with androgen insensitivity syndrome. Clinica Chimica Acta 506, 180–186. https://doi.org/10.1016/j.cca.2020.03.036.
Juengel, J.L., Heath, D.A., Quirke, L.D., and McNatty, K.P. (2006). Oestrogen receptor alpha and beta, androgen receptor and progesterone receptor mRNA and protein localisation within the developing ovary and in small growing follicles of sheep. Reproduction 131, 81–92. .
Kamal, D.A.M., Ibrahim, S.F., and Mokhtar, M.H. (2020). Androgen effect on connexin expression in the mammalian female reproductive system: A systematic review. Bosnian Journal of Basic Medical Sciences 20, 293–302. https://doi.org/10.17305/bjbms.2019.4501.
Kim, C.H., Howles, C.M., and Lee, H.A. (2011). The effect of transdermal testosterone gel pretreatment on controlled ovarian stimulation and IVF outcome in low responders. Fertility and Sterility 95, 679–683. https://doi.org/10.1016/j.fertnstert.2010.07.1077.
Kim, C.-H., Ahn, J.-W., Moon, J.-W., Kim, S.-H., Chae, H.-D., and Kang, B.-M. (2014). Ovarian Features after 2 Weeks, 3 Weeks and 4 Weeks Transdermal Testosterone Gel Treatment and Their Associated Effect on IVF Outcomes in Poor Responders. Development & Reproduciton 18, 145–152. https://doi.org/10.12717/dr.2014.18.3.145.
Knapczyk-Stwora, K., Grzesiak, M., Duda, M., Koziorowski, M., and Slomczynska, M. (2013). Effect of flutamide on folliculogenesis in the fetal porcine ovary--regulation by Kit ligand/c-Kit and IGF1/IGF1R systems. Animal Reproduction Science 142, 160–167. https://doi.org/https://dx.doi.org/10.1016/j.anireprosci.2013.09.014.
Knapczyk-Stwora, K., Grzesiak, M., Ciereszko, R.E., Czaja, E., Koziorowski, M., and Slomczynska, M. (2018). The impact of sex steroid agonists and antagonists on folliculogenesis in the neonatal porcine ovary via cell proliferation and apoptosis. Theriogenology 113, 19–26. https://doi.org/https://dx.doi.org/10.1016/j.theriogenology.2018.02.008.
Knapczyk-Stwora, K., Nynca, A., Ciereszko, R.E., Paukszto, L., Jastrzebski, J.P., Czaja, E., Witek, P., Koziorowski, M., and Slomczynska, M. (2019). Flutamide-induced alterations in transcriptional profiling of neonatal porcine ovaries. Journal of Animal Science & Biotechnology 10, 35. https://doi.org/https://dx.doi.org/10.1186/s40104-019-0340-y.
Kumari, G.L., Datta, J.K., Das, R.P., and Roy, S. (1978). Evidence for a role of androgens in the growth and maturation of ovarian follicles in rats. Hormone Research in Paediatrics 9, 112–120. https://doi.org/10.1159/000178903.
Laird, M., Thomson, K., Fenwick, M., Mora, J., Franks, S., and Hardy, K. (2017). Androgen Stimulates Growth of Mouse Preantral Follicles In Vitro: Interaction With Follicle-Stimulating Hormone and With Growth Factors of the TGFbeta Superfamily. Endocrinology 158, 920–935. https://doi.org/https://dx.doi.org/10.1210/en.2016-1538.
Lebbe, M., and Woodruff, T.K. (2013). Involvement of androgens in ovarian health and disease. Molecular Human Reproduction 19, 828–837. https://doi.org/https://dx.doi.org/10.1093/molehr/gat065.
Lebbe, M., Taylor, A.E., Visser, J.A., Kirkman-Brown, J.C., Woodruff, T.K., and Arlt, W. (2017). The Steroid Metabolome in the Isolated Ovarian Follicle and Its Response to Androgen Exposure and Antagonism. Endocrinology 158, 1474–1485. https://doi.org/https://dx.doi.org/10.1210/en.2016-1851.
Lenie, S., and Smitz, J. (2009). Functional AR Signaling Is Evident in an In Vitro Mouse Follicle Culture Bioassay That Encompasses Most Stages of Folliculogenesis1. Biology of Reproduction 80, 685–695. https://doi.org/10.1095/biolreprod.107.067280.
Li, Y., Wei, L.N., and Liang, X.Y. (2011). Follicle-stimulating hormone suppressed excessive production of antimullerian hormone caused by abnormally enhanced promoter activity in polycystic ovary syndrome granulosa cells. Fertility and Sterility 95. https://doi.org/10.1016/J.FERTNSTERT.2011.03.047.
Lim, J.J., Han, C.Y., Lee, D.R., and Tsang, B.K. (2017a). Ring Finger Protein 6 Mediates Androgen-Induced Granulosa Cell Proliferation and Follicle Growth via Modulation of Androgen Receptor Signaling. Endocrinology 158, 993–1004. https://doi.org/https://dx.doi.org/10.1210/en.2016-1866.
Lim, J.J., Lima, P.D.A., Salehi, R., Lee, D.R., and Tsang, B.K. (2017b). Regulation of androgen receptor signaling by ubiquitination during folliculogenesis and its possible dysregulation in polycystic ovarian syndrome. Scientific Reports 7, 10272. https://doi.org/https://dx.doi.org/10.1038/s41598-017-09880-0.
Lin, L. Te, Li, C.J., and Tsui, K.H. (2021). Serum testosterone levels are positively associated with serum anti-mullerian hormone levels in infertile women. Scientific Reports 2021 11:1 11, 1–8. https://doi.org/10.1038/s41598-021-85915-x.
Lledo, B., Llacer, J., Turienzo, A., Ortiz, J.A., Guerrero, J., Morales, R., Ten, J., and Bernabeu, R. (2014). Androgen receptor CAG repeat length is associated with ovarian reserve but not with ovarian response. Reproductive Biomedicine Online 29, 509–515. https://doi.org/https://dx.doi.org/10.1016/j.rbmo.2014.06.012.
Magamage, M.P.S., Zengyo, M., Moniruzzaman, M., and Miyano, T. (2011). Testosterone induces activation of porcine primordial follicles in vitro. Reproductive Medicine & Biology 10, 21–30. https://doi.org/https://dx.doi.org/10.1007/s12522-010-0068-z.
Murray, A.A., Gosden, R.G., Allison, V., and Spears, N. (1998). Effect of androgens on the development of mouse follicles growing in vitro. Journal of Reproduction and Fertility 113, 27–33. https://doi.org/10.1530/jrf.0.1130027.
Nagels, H.E., Rishworth, J.R., Siristatidis, C.S., and Kroon, B. (2015). Androgens (dehydroepiandrosterone or testosterone) for women undergoing assisted reproduction. The Cochrane Database of Systematic Reviews 2015. https://doi.org/10.1002/14651858.CD009749.PUB2.
Nielsen, M.E., Rasmussen, I.A., Kristensen, S.G., Christensen, S.T., Mollgard, K., Wreford Andersen, E., Byskov, A.G., and Yding Andersen, C. (2011). In human granulosa cells from small antral follicles, androgen receptor mRNA and androgen levels in follicular fluid correlate with FSH receptor mRNA. Molecular Human Reproduction 17, 63–70. https://doi.org/https://dx.doi.org/10.1093/molehr/gaq073.
Noventa, M., Vitagliano, A., Andrisani, A., Blaganje, M., Viganò, P., Papaelo, E., Scioscia, M., Cavallin, F., Ambrosini, G., and Cozzolino, M. (2019). Testosterone therapy for women with poor ovarian response undergoing IVF: a meta-analysis of randomized controlled trials. Journal of Assisted Reproduction and Genetics 36, 673–683. https://doi.org/10.1007/s10815-018-1383-2.
Orisaka, M., Jiang, J.Y., Orisaka, S., Kotsuji, F., and Tsang, B.K. (2009). Growth differentiation factor 9 promotes rat preantral follicle growth by up-regulating follicular androgen biosynthesis. Endocrinology 150, 2740–2748. https://doi.org/10.1210/en.2008-1536.
Peters, H., Byskov, A. G., & Grinsted, J. (1978). Follicular Growth in Fetal and Prepubertal Ovaries of Humans and Other Primates. Clinics in Endocrinology and Metabolism. https://doi.org/10.1016/s0300-595x(78)80005-x
Petya Andreeva, Ivelina Oprova, Luboslava Valkova, Petya Chaveeva, Ivanka Dimova, A.S. (2020). The Benefits of Testosterone Therapy in Poor Ovarian Responders Undergoing In Vitro Fertilisation (IVF). European Medical Journal https://doi.org/10.33590/emj/20-00095.
Prizant, H., Gleicher, N., and Sen, A. (2014). Androgen actions in the ovary: Balance is key. Journal of Endocrinology 222, 141–151. https://doi.org/10.1530/JOE-14-0296.
Rice, S., Ojha, K., Whitehead, S., and Mason, H. (2007). Stage-specific expression of androgen receptor, follicle-stimulating hormone receptor, and anti-Müllerian hormone type II receptor in single, isolated, human preantral follicles: Relevance to polycystic ovaries. Journal of Clinical Endocrinology and Metabolism 92, 1034–1040. https://doi.org/10.1210/jc.2006-1697.
Sen, A., and Hammes, S.R. (2010). Granulosa cell-specific androgen receptors are critical regulators of ovarian development and function. Molecular Endocrinology 24, 1393–1403. https://doi.org/10.1210/me.2010-0006.
Sen, A., Prizant, H., Light, A., Biswas, A., Hayes, E., Lee, H.J., Barad, D., Gleicher, N., and Hammes, S.R. (2014). Androgens regulate ovarian follicular development by increasing follicle stimulating hormone receptor and microRNA-125b expression. Proceedings of the National Academy of Sciences of the United States of America 111, 3008–3013. https://doi.org/10.1073/pnas.1318978111.
Slomczynska, M., Duda, M., and Sl zak, K. (2001). The expression of androgen receptor, cytochrome P450 aromatase and FSH receptor mRNA in the porcine ovary. Folia Histochemica et Cytobiologica 39, 9–13. .
Steffensen, L.L., Ernst, E.H., Amoushahi, M., Ernst, E., and Lykke-Hartmann, K. (2018). Transcripts Encoding the Androgen Receptor and IGF-Related Molecules Are Differently Expressed in Human Granulosa Cells From Primordial and Primary Follicles. Frontiers in Cell & Developmental Biology 6, 85. https://doi.org/https://dx.doi.org/10.3389/fcell.2018.00085.
Szoltys, M., and Slomczynska, M. (2000). Changes in distribution of androgen receptor during maturation of rat ovarian follicles. Experimental & Clinical Endocrinology & Diabetes 108, 228–234. .
Tetsuka, M., and Hillier, S.G. (1996). Androgen receptor gene expression in rat granulosa cells: the role of follicle-stimulating hormone and steroid hormones. Endocrinology 137, 4392–4397. .
Tetsuka, M., Whitelaw, P.F., Bremner, W.J., Millar, M.R., Smyth, C.D., and Hillier, S.G. (1995). Developmental regulation of androgen receptor in rat ovary. Journal of Endocrinology 145, 535–543. .
Vendola, K., Zhou, J., Wang, J., Famuyiwa, O.A., Bievre, M., and Bondy, C.A. (1999). Androgens promote oocyte insulin-like growth factor I expression and initiation of follicle development in the primate ovary. Biology of Reproduction 61, 353–357. .
Vendola, K.A., Zhou, J., Adesanya, O.O., Weil, S.J., and Bondy, C.A. (1998). Androgens stimulate early stages of follicular growth in the primate ovary. Journal of Clinical Investigation 101, 2622–2629. .
Walters, K.A., and Handelsman, D.J. (2018). Role of androgens in the ovary. Molecular and Cellular Endocrinology 465, 36–47. https://doi.org/10.1016/j.mce.2017.06.026.
Walters, K.A., Middleton, L.J., Joseph, S.R., Hazra, R., Jimenez, M., Simanainen, U., Allan, C.M., and Handelsman, D.J. (2012). Targeted loss of androgen receptor signaling in murine granulosa cells of preantral and antral follicles causes female subfertility. Biology of Reproduction 87. https://doi.org/10.1095/biolreprod.112.102012.
Wang, H., Andoh, K., Hagiwara, H., Xiaowei, L., Kikuchi, N., Abe, Y., Yamada, K., Fatima, R., and Mizunuma, H. (2001). Effect of adrenal and ovarian androgens on type 4 follicles unresponsive to FSH in immature mice. Endocrinology 142, 4930–4936. .
Weil, S., Vendola, K., Zhou, J., and Bondy, C.A. (1999). Androgen and follicle-stimulating hormone interactions in primate ovarian follicle development. Journal of Clinical Endocrinology & Metabolism 84, 2951–2956. .
Weil, S.J., Vendola, K., Zhou, J., Adesanya, O.O., Wang, J., Okafor, J., and Bondy, C.A. (1998). Androgen receptor gene expression in the primate ovary: cellular localization, regulation, and functional correlations. Journal of Clinical Endocrinology & Metabolism 83, 2479–2485. .
Xue, K., Liu, J.Y., Murphy, B.D., and Tsang, B.K. (2012). Orphan nuclear receptor NR4A1 is a negative regulator of DHT-induced rat preantral follicular growth. Molecular Endocrinology 26, 2004–2015. https://doi.org/10.1210/me.2012-1200.
Xue, K., Kim, J.Y., Liu, J.Y., and Tsang, B.K. (2014). Insulin-like 3-induced rat preantral follicular growth is mediated by growth differentiation factor 9. Endocrinology 155, 156–167. https://doi.org/10.1210/en.2013-1491.
Yang, M.Y., and Fortune, J.E. (2006). Testosterone stimulates the primary to secondary follicle transition in bovine follicles in vitro. Biology of Reproduction 75, 924–932. https://doi.org/10.1095/biolreprod.106.051813.
Yeung, T.W.Y., Chai, J., Li, R.H.W., Lee, V.C.Y., Ho, P.C., and Ng, E.H.Y. (2014). A randomized, controlled, pilot trial on the effect of dehydroepiandrosterone on ovarian response markers, ovarian response, and in vitro fertilization outcomes in poor responders. Fertility and Sterility 102, 108-115.e1. https://doi.org/10.1016/j.fertnstert.2014.03.044.